# Sialic acid-binding Ig-like lectin 11 (gene SIGLEC11, UniProt Q96RL6, HMDBP14236); also called Sialic acid-binding lectin 11, Siglec-11

Organism: Homo sapiens
Specific function: Putative adhesion molecule that mediates sialic-acid dependent binding to cells. Preferentially binds to alpha-2,8-linked sialic acid. The sialic acid recognition site may be masked by cis interactions with sialic acids on the same cell surface. In the immune response, may act as an inhibitory receptor upon ligand induced tyrosine phosphorylation by recruiting cytoplasmic phosphatase(s) via their SH2 domain(s) that block signal transduction through dephosphorylation of signaling molecules.
Domains: I-set (PF07679), V-set (PF07686)

## Gene Ontology
Biological process: cell adhesion
Cellular component: integral to membrane; plasma membrane
Molecular function: phosphatase binding; carbohydrate binding; sialic acid binding

## References
PMID 12975309, PMID 15057824, PMID 11986327